Transcription factor: NR4A1 (nuclear receptor subfamily 4 group A member 1)
Species: Homo sapiens
Database: CollecTRI
Content: signed transcription factor to target gene interactions collected from curated and text-mined resources

Activated targets (20):
- CYP11A1 (cytochrome P450 family 11 subfamily A member 1): GEREDB, TRRUST; PMID 20083153
- POMC (proopiomelanocortin): ExTRI, GEREDB, NTNU curated; PMID 10811295, 10875239, 11174853, 12970370, 14729605, 15063754, 15319449, 15591535, 15701640, 19321449, 8380897, 8994186 and 4 more
- KAT5 (lysine acetyltransferase 5): GEREDB; PMID 18509529
- FOXP3 (forkhead box P3): GEREDB; PMID 18509529
- APOA5 (apolipoprotein A5): ExTRI, NTNU curated; PMID 20059973
- BCL2 (BCL2 apoptosis regulator): GEREDB; PMID 20660371
- PFKM (phosphofructokinase, muscle): GEREDB; PMID 17550977
- TIMP2 (TIMP metallopeptidase inhibitor 2): TRRUST; PMID 22551568
- IL2 (interleukin 2): ExTRI, NTNU curated; PMID 15466594
- E2F1 (E2F transcription factor 1): ExTRI, NTNU curated, TFactS, TRRUST; PMID 12947120, 24706823
- HDAC9 (histone deacetylase 9): GEREDB; PMID 18509529
- MMP2 (matrix metallopeptidase 2): TRRUST; PMID 22551568
- NFKBIA (NFKB inhibitor alpha): ExTRI, GEREDB; PMID 19213954
- FASLG (Fas ligand): GEREDB, TRRUST; PMID 10745271, 11700033, 14563113, 8811058
- FOXP1 (forkhead box P1): GEREDB; PMID 18509529
- CCNE1 (cyclin E1): NTNU curated; PMID 24706823
- FGF21 (fibroblast growth factor 21): ExTRI, NTNU curated; PMID 24885573
- HSD3B2 (hydroxy-delta-5-steroid dehydrogenase, 3 beta- and steroid delta-isomerase 2): ExTRI, GEREDB, SIGNOR, TRRUST; PMID 15208301, 15498889, 15615861, 15666793, 19022561, 20083153, 23874725
- CDKN1A (cyclin dependent kinase inhibitor 1A): ExTRI, HTRI, NTNU curated; PMID 19584258
- HDAC1 (histone deacetylase 1): GEREDB; PMID 20438716

Repressed targets (19):
- MMP1 (matrix metallopeptidase 1): GEREDB; PMID 20189954
- CCND1 (cyclin D1): ExTRI, NTNU curated; PMID 24047441
- MDM2 (MDM2 proto-oncogene): ExTRI, GEREDB, TRRUST; PMID 15385570, 17139261
- NR3C1 (nuclear receptor subfamily 3 group C member 1): SIGNOR; PMID 15591535
- BIRC5 (baculoviral IAP repeat containing 5): ExTRI, NTNU curated; PMID 20660371
- UCP1 (uncoupling protein 1): GEREDB; PMID 16219868
- CCL2 (C-C motif chemokine ligand 2): GEREDB; PMID 16873729
- IL6 (interleukin 6): GEREDB; PMID 16873729
- RNF7 (ring finger protein 7): TRRUST; PMID 22159226
- IL1B (interleukin 1 beta): ExTRI, GEREDB; PMID 16873729, 19213954
- CCNA2 (cyclin A2): TRRUST; PMID 12842839
- PCNA (proliferating cell nuclear antigen): ExTRI, NTNU curated; PMID 24047441
- TNF (tumor necrosis factor): ExTRI, TRRUST; PMID 12506026, 15024051, 19213954
- MMP9 (matrix metallopeptidase 9): GEREDB; PMID 20189954
- CCL3 (C-C motif chemokine ligand 3): GEREDB; PMID 16873729
- SREBF1 (sterol regulatory element binding transcription factor 1): GEREDB; PMID 18086558
- CDKN1B (cyclin dependent kinase inhibitor 1B): GEREDB, TRRUST; PMID 12234960, 12624637, 12842839
- BABAM2 (BRISC and BRCA1 A complex member 2): TRRUST; PMID 22159226
- CYP19A1 (cytochrome P450 family 19 subfamily A member 1): ExTRI, GEREDB; PMID 15486232, 17574328

Targets with no sign in the literature, counted as activated by default (71):
- EGF (epidermal growth factor): ExTRI; PMID 14612408
- GC (GC vitamin D binding protein): ExTRI; PMID 17043312
- TRGV9 (T cell receptor gamma variable 9): ExTRI; PMID 19116245
- OSTM1 (osteoclastogenesis associated transmembrane protein 1): ExTRI; PMID 23836374
- MEF2A (myocyte enhancer factor 2A): ExTRI; PMID 10933397
- CPT1A (carnitine palmitoyltransferase 1A): ExTRI; PMID 22310716
- TNFSF11 (TNF superfamily member 11): ExTRI; PMID 22674155
- FSHB (follicle stimulating hormone subunit beta): ExTRI; PMID 21986493, 23836374
- ENO3 (enolase 3): ExTRI; PMID 22049082
- PPM1D (protein phosphatase, Mg2+/Mn2+ dependent 1D): ExTRI; PMID 16352595
- ESR1 (estrogen receptor 1): ExTRI; PMID 22683664
- CABIN1 (calcineurin binding protein 1): ExTRI; PMID 10933397
- EBP (EBP cholestenol delta-isomerase): ExTRI; PMID 18996961
- TYRP1 (tyrosinase related protein 1): ExTRI; PMID 23416839
- STAR (steroidogenic acute regulatory protein): ExTRI, TRRUST; PMID 18596066, 18599618, 19022561, 20083153, 23183170
- SF1 (splicing factor 1): ExTRI; PMID 19822197
- PRL (prolactin): ExTRI, NTNU curated; PMID 10406465, 21146499
- CYP21A2 (cytochrome P450 family 21 subfamily A member 2): ExTRI; PMID 8380897
- APOC3 (apolipoprotein C3): ExTRI; PMID 1639815
- TUBB3 (tubulin beta 3 class III): ExTRI; PMID 24014683
- AR (androgen receptor): ExTRI, NTNU curated; PMID 22761936
- PKD1 (polycystin 1, transient receptor potential channel interacting): ExTRI; PMID 15623513
- GCH1 (GTP cyclohydrolase 1): ExTRI; PMID 17394463
- HSPA9 (heat shock protein family A (Hsp70) member 9): ExTRI; PMID 7565789
- CYP11B2 (cytochrome P450 family 11 subfamily B member 2): ExTRI; PMID 14645496, 20097716
- MAPK1 (mitogen-activated protein kinase 1): ExTRI; PMID 8939459
- NR4A3 (nuclear receptor subfamily 4 group A member 3): ExTRI, GEREDB; PMID 18071346, 9658143
- SERPINF2 (serpin family F member 2): ExTRI; PMID 10919358
- TSHR (thyroid stimulating hormone receptor): ExTRI; PMID 20117998
- JUN (Jun proto-oncogene, AP-1 transcription factor subunit): ExTRI; PMID 22345564
- ADCYAP1 (adenylate cyclase activating polypeptide 1): ExTRI; PMID 11320087
- NR0B1 (nuclear receptor subfamily 0 group B member 1): ExTRI; PMID 15155786
- HSD17B1 (hydroxysteroid 17-beta dehydrogenase 1): ExTRI; PMID 10973968, 11719525
- CKM (creatine kinase, M-type): ExTRI; PMID 9020856
- CYP17A1 (cytochrome P450 family 17 subfamily A member 1): ExTRI, TRRUST; PMID 15024051, 20083153, 20472563
- ALDOC (aldolase, fructose-bisphosphate C): ExTRI, GEREDB; PMID 9173889
- PER1 (period circadian regulator 1): ExTRI; PMID 17327493
- SERPINA3 (serpin family A member 3): ExTRI; PMID 18248459
- HSPA5 (heat shock protein family A (Hsp70) member 5): ExTRI; PMID 23175774
- IGF1 (insulin like growth factor 1): ExTRI; PMID 15950922, 7664680
- RB1 (RB transcriptional corepressor 1): ExTRI; PMID 15701640
- PCK1 (phosphoenolpyruvate carboxykinase 1): ExTRI; PMID 10085123
- LEP (leptin): ExTRI; PMID 21386799
- G6PC1 (glucose-6-phosphatase catalytic subunit 1): ExTRI; PMID 24647738
- APOA2 (apolipoprotein A2): ExTRI; PMID 1639815
- RPS6KA1 (ribosomal protein S6 kinase A1): ExTRI; PMID 16223362
- NGF (nerve growth factor): ExTRI; PMID 23874817, 7969116, 8473354, 8939459, 9395454
- CRH (corticotropin releasing hormone): ExTRI; PMID 15063754, 19321449, 21824204, 9496246
- SERPINE1 (serpin family E member 1): ExTRI, NTNU curated, TRRUST; PMID 12506026
- TH (tyrosine hydroxylase): ExTRI; PMID 14559918, 16252282
- PIN1 (peptidylprolyl cis/trans isomerase, NIMA-interacting 1): ExTRI; PMID 22002310
- TPO (thyroid peroxidase): ExTRI; PMID 18682709, 21637535
- VGF (VGF nerve growth factor inducible): ExTRI; PMID 8939459
- CNTFR (ciliary neurotrophic factor receptor): ExTRI; PMID 9798727
- LHB (luteinizing hormone subunit beta): ExTRI; PMID 11713204, 15155786
- FGFR1 (fibroblast growth factor receptor 1): ExTRI; PMID 24014683
- TG (thyroglobulin): ExTRI; PMID 11385620, 18682709, 21637535
- IL1A (interleukin 1 alpha): ExTRI; PMID 8939459
- INSL3 (insulin like 3): ExTRI, NTNU curated; PMID 16237153, 16467267, 23028064
- GNRHR (gonadotropin releasing hormone receptor): ExTRI; PMID 11320087
- RARB (retinoic acid receptor beta): ExTRI; PMID 11979430, 9343423
- MAP2K1 (mitogen-activated protein kinase kinase 1): ExTRI; PMID 14612408
- TSHB (thyroid stimulating hormone subunit beta): ExTRI; PMID 22792320
- GADD45GIP1 (GADD45G interacting protein 1): ExTRI; PMID 15459248
- TRH (thyrotropin releasing hormone): ExTRI; PMID 22792320
- DEPP1 (DEPP autophagy regulator 1): ExTRI; PMID 24885573
- TCL1A (TCL1 family AKT coactivator A): ExTRI; PMID 16835233
- PELP1 (proline, glutamate and leucine rich protein 1): ExTRI; PMID 15456770
- ZNF461 (zinc finger protein 461): ExTRI, NTNU curated; PMID 16595694
- AKT1 (AKT serine/threonine kinase 1): ExTRI; PMID 11274386, 16835233
- INHA (inhibin subunit alpha): ExTRI, NTNU curated; PMID 23836374
